AKAP1: pathway-derived functional interactions
Reactome functional interaction network. Organism: Homo sapiens.

- AKAP1 acts on [activation, same complex, shared input] PRKACA.
- AKAP1 acts on [activation] KDR, VEGFA.
- AKAP1 is functionally linked, without direction, to [same complex, shared input] PRKACB, PRKACG, PRKAR1A, PRKAR1B, PRKAR2A, PRKAR2B.
- AKAP1 is functionally linked, without direction, to [same complex] SLC8A3.